EC 6.2.1.71: 2,3-dihydroxybenzoate-[aryl-carrier protein] ligase (BRENDA)
MetaCyc pathways: acinetobactin biosynthesis; anguibactin biosynthesis; bacillibactin biosynthesis; enterobactin biosynthesis; myxochelin A and B biosynthesis; pseudomonine biosynthesis; pyochelin biosynthesis; salicylate degradation IV; vanchrobactin biosynthesis; vibriobactin biosynthesis; yersiniabactin biosynthesis

Protein in Escherichia coli: studied in [Rusnak 1989, Staab 1989, Callahan 2006]; entE (P10378) [Gehring 1997, Sikora 2010, Ishikawa 2020, Ehmann 2000]
Natural substrates and products in Escherichia coli: ATP + 2,3-dihydroxybenzoate -> diphosphate + (2,3-dihydroxybenzoyl)adenylate (activation of 2,3-dihydroxybenzoic acid in the biosynthesis of siderophore enterobactin) [Rusnak 1989]; (2,3-dihydroxybenzoyl)adenylate + holo-[aryl-carrier protein EntB] -> AMP + 2,3-dihydroxybenzoyl-[aryl-carrier protein EntB] [Gehring 1997]; ATP + 2,3-dihydroxybenzoate -> diphosphate + (2,3-dihydroxybenzoyl)adenylate [Gehring 1997]; ATP + 2,3-dihydroxybenzoate + holo-[aryl-carrier protein EntB] -> AMP + diphosphate + 2,3-dihydroxybenzoyl-[aryl-carrier protein EntB] [Gehring 1997]; ATP + 2,3-dihydroxybenzoate <=> diphosphate + (2,3-dihydroxybenzoyl)adenylate [Ishikawa 2020]
Substrates and products in Escherichia coli: ATP + 2,3,4-trihydroxybenzoic acid -> diphosphate + (2,3,4-trihydroxybenzoyl)adenylate [Rusnak 1989]; ATP + 2,3-dihydroxybenzoate -> diphosphate + (2,3-dihydroxybenzoyl)adenylate (product: product remains enzyme-bound for further reaction in overall biosynthesis of enterobactin) [Rusnak 1989]; ATP + 2,4-dihydroxybenzoic acid -> diphosphate + (2,4-dihydroxybenzoyl)adenylate [Rusnak 1989]; ATP + 2,5-dihydroxybenzoic acid -> diphosphate + (2,5-dihydroxybenzoyl)adenylate (i.e. gentisic acid) [Rusnak 1989]; ATP + 2-hydroxybenzoic acid -> diphosphate + (2-hydroxybenzoyl)adenylate (i.e. salicylic acid, not 3- or 4-derivative) [Rusnak 1989]; no substrates are benzoic acid, 2,6-dihydroxybenzoic acid, 2,4,6-trihydroxybenzoic acid, anthranilic acid, thiosalicylic acid [Rusnak 1989]; ATP + 2,3-dihydroxybenzoate -> diphosphate + (2,3-dihydroxybenzoyl)adenylate [Staab 1989]; ATP + 2,3-dihydroxybenzoate -> diphosphate + 2,3-dihydroxybenzoyl adenylate [Callahan 2006]; ATP + salicylate + holo-[aryl-carrier protein EntB] -> AMP + diphosphate + salicyl-[aryl-carrier protein EntB] [Gehring 1997]; ATP + 2,3-dihydroxybenzoate + [aryl-carrier protein EntB] -> AMP + diphosphate + 2,3-dihydroxybenzoyl-[aryl-carrier protein EntB] [Sikora 2010]; ATP + 3-hydroxybenzoate + [aryl-carrier protein EntB] -> AMP + diphosphate + 3-hydroxybenzoyl-[aryl-carrier protein EntB] [Sikora 2010]; ATP + 4-aminosalicylate + [aryl-carrier protein EntB] -> AMP + diphosphate + 4-aminosalicyl-[aryl-carrier protein EntB] [Sikora 2010]; ATP + salicylate + [aryl-carrier protein EntB] -> AMP + diphosphate + salicyl-[aryl-carrier protein EntB] [Sikora 2010]; ATP + 2,3-dihydroxybenzoate <=> diphosphate + (2,3-dihydroxybenzoyl)adenylate (highly preferred substrate) [Ishikawa 2020]; ATP + 2-fluorobenzoate -> diphosphate + (2-fluorobenzoyl)adenylate (low activity) [Ishikawa 2020]; ATP + 3-aminobenzoate -> diphosphate + (3-aminobenzoyl)adenylate (low activity) [Ishikawa 2020]; ATP + 3-bromobenzoate -> diphosphate + (3-bromobenzoyl)adenylate (low activity) [Ishikawa 2020]; ATP + 3-chlorobenzoate -> diphosphate + (3-chlorobenzoyl)adenylate (low activity) [Ishikawa 2020]; ATP + 3-ethynylbenzoate -> diphosphate + (3-ethynylbenzoyl)adenylate (low activity) [Ishikawa 2020]; ATP + 3-fluorobenzoate -> diphosphate + (3-fluorobenzoyl)adenylate (low activity) [Ishikawa 2020]; ATP + 3-hydroxybenzoate -> diphosphate + (3-hydroxybenzoyl)adenylate (low activity) [Ishikawa 2020]; ATP + 3-iodobenzoate -> diphosphate + (3-iodobenzoyl)adenylate (low activity) [Ishikawa 2020]
Substrates and products in Escherichia coli: ATP + 3-methoxybenzoate -> diphosphate + (3-methoxybenzoyl)adenylate (low activity) [Ishikawa 2020]; ATP + 3-methylbenzoate -> diphosphate + (3-methylbenzoyl)adenylate (low activity) [Ishikawa 2020]; ATP + anthranilate -> diphosphate + anthranylyl-adenylate (low activity) [Ishikawa 2020]; ATP + salicylate <=> diphosphate + salicylyl-adenylate (low activity) [Ishikawa 2020]; substrate specificity analysis of wild-type and mutant enzymes, overview. veryl low activity of wild-type enzyme with 3-nitrobenzoate, 3-cyanobenzoate, 2-nitrobenzoate, 2-methylbenzoate, 2-trifluoromethylbenzoate, 2-ethynylbenzoate, 2-azidobenzoate, 2-chlorobenzoate, 2-iodobenzoate, and 2-bromobenzoate [Ishikawa 2020]; ATP + 2,3-dihydroxybenzoate + [aryl-carrier protein domain of EntB] -> AMP + diphosphate + 2,3-dihydroxybenzoyl-[aryl-carrier protein domain of EntB] [Ehmann 2000]; ATP + salicylate + holo-[aryl-carrier protein domain of EntB] -> AMP + diphosphate + salicyl-[aryl-carrier protein domain of EntB] [Ehmann 2000]; ATP + salicylate + holo-[aryl-carrier protein domain of SrfB1] -> AMP + diphosphate + salicyl-[aryl-carrier protein domain of SrfB1] (SrfB1, i.e. peptidyl carrier protein of surfactin synthetase) [Ehmann 2000]
Cofactors in Escherichia coli: ATP [Ishikawa 2020]
Metals and ions in Escherichia coli: Mg2+ (required) [Rusnak 1989, Ishikawa 2020]
Activators (+) in Escherichia coli: no activation by DTT [Rusnak 1989]
Inhibitors (-) in Escherichia coli: 2,3-dihydroxybenzohydroxamoyl adenylate (strong product analog inhibitor, competitive inhibitor) [Callahan 2006]; 2-hydroxybenzohydroxamoyl adenylate (deletion of the catecholic 3-OH group of 2,3-dihydroxybenzohydroxamoyl adenylate reduces inhibitory activity by a factor of 3.5) [Callahan 2006]; acetohydroxamoyl adenylate (replacing the entire catechol moiety of 2,3-dihydroxybenzohydroxamoyl adenylate by a hydrogen atom gives up to 10% inhibition) [Callahan 2006]; benzohydroxamoyl adenylate (deletion of both the catecholic 3-OH and 2-OH group of 2,3-dihydroxybenzohydroxamoyl adenylate reduces inhibitory activity by a factor of 2000) [Callahan 2006]; 5'-O-[N-(2,3-dihydroxybenzoyl)sulfamoyl]adenosine (acts as slow-onset tight-binding inhibitor) [Sikora 2010]; 5'-O-[N-(salicyl)sulfamoyl]adenosine (i.e.Sal-AMS, acts as slow-onset tight-binding inhibitor) [Sikora 2010]; usage of mechanism-based inhibitors containing a vinylsulfonamide functional group appended to capture the terminal thiol group of the Ppant arm of the ArCP domain [Ishikawa 2020]
Ki in Escherichia coli: 0.000009 mM for 2,3-dihydroxybenzohydroxamoyl adenylate (product analog inhibitor, competitive inhibitor, result indicates that the catecholic 2-OH group is critical for tight binding) [Callahan 2006]; 0.000037 mM for 2-hydroxybenzohydroxamoyl adenylate (product analog inhibitor, competitive inhibitor) [Callahan 2006]; 0.013 mM for benzohydroxamoyl adenylate (product analog inhibitor, competitive inhibitor) [Callahan 2006]; 1 mM for acetohydroxamoyl adenylate (value above 1) [Callahan 2006]; 0.0000009 mM for 5'-O-[N-(salicyl)sulfamoyl]adenosine (pH 7.8, 25°C) [Sikora 2010]; 0.0000038 mM for 5'-O-[N-(2,3-dihydroxybenzoyl)sulfamoyl]adenosine (pH 7.8, 25°C) [Sikora 2010]
KM in Escherichia coli: 0.0027 mM for 2,3-Dihydroxybenzoic acid (pH 9.0, 37°C) [Rusnak 1989]; 0.091 mM for 2-hydroxybenzoic acid (pH 9.0, 37°C) [Rusnak 1989]; 0.093 mM for 2,3,4-trihydroxybenzoic acid (pH 9.0, 37°C) [Rusnak 1989]; 0.242 mM for 2,4-dihydroxybenzoic acid (pH 9.0, 37°C) [Rusnak 1989]; 0.552 mM for 2,5-dihydroxybenzoic acid (pH 9.0, 37°C) [Rusnak 1989]; 1.12 mM for ATP (pH 9.0, 37°C) [Rusnak 1989]; 0.0004 mM for holo-[aryl-carrier protein EntB] (pH 7.5, 37°C) [Gehring 1997]; 0.0025 mM for 2,3-Dihydroxybenzoate (pH 7.8, 25°C) [Sikora 2010]; 0.0029 mM for [aryl-carrier protein EntB] (pH 7.8, 25°C) [Sikora 2010]; 0.07 mM for salicylate (pH 7.8, 25°C) [Sikora 2010]; 0.07 mM for 3-hydroxybenzoate (pH 7.8, 25°C) [Sikora 2010]; 0.43 mM for ATP (pH 7.8, 25°C) [Sikora 2010]; 3.1 mM for 4-Aminosalicylate (pH 7.8, 25°C) [Sikora 2010]; steady-state Michaelis-Menten kinetic analysis of wild-type and mutant enzymes, overview [Ishikawa 2020]; 0.002 mM for 2,3-Dihydroxybenzoate (pH 8.0, 37°C, wild-type enzyme) [Ishikawa 2020]; 0.0027 mM for 2,3-Dihydroxybenzoate (pH 8.0, 37°C, mutant N340C) [Ishikawa 2020]; 0.0049 mM for 2,3-Dihydroxybenzoate (pH 8.0, 37°C, mutant V339L) [Ishikawa 2020]; 0.0052 mM for 2,3-Dihydroxybenzoate (pH 8.0, 37°C, mutant N235A) [Ishikawa 2020]; 0.0055 mM for salicylate (pH 8.0, 37°C, mutant V339I) [Ishikawa 2020]; 0.0061 mM for 2,3-Dihydroxybenzoate (pH 8.0, 37°C, mutant V339I) [Ishikawa 2020]; 0.0061 mM for salicylate (pH 8.0, 37°C, mutant Y236F) [Ishikawa 2020]; 0.0071 mM for 2,3-Dihydroxybenzoate (pH 8.0, 37°C, mutant Y236F) [Ishikawa 2020]; 0.008 mM for salicylate (pH 8.0, 37°C, mutant V339L) [Ishikawa 2020]; 0.0089 mM for salicylate (pH 8.0, 37°C, mutant N340C) [Ishikawa 2020]; 0.024 mM for salicylate (pH 8.0, 37°C, mutant Y236F/S240C/V339I/N340C) [Ishikawa 2020]; 0.028 mM for salicylate (pH 8.0, 37°C, wild-type enzyme) [Ishikawa 2020]; 0.031 mM for salicylate (pH 8.0, 37°C, mutant Y236F/S240C/N340C) [Ishikawa 2020]; 0.039 mM for salicylate (pH 8.0, 37°C, mutant Y236F/S240C) [Ishikawa 2020]; 0.054 mM for salicylate (pH 8.0, 37°C, mutant S240C) [Ishikawa 2020]; 0.08 mM for salicylate (pH 8.0, 37°C, mutant N235A) [Ishikawa 2020]; 0.318 mM for 2,3-Dihydroxybenzoate (pH 8.0, 37°C, mutant Y236F/S240C/N340C) [Ishikawa 2020]; 0.364 mM for 2,3-Dihydroxybenzoate (pH 8.0, 37°C, mutant S240C) [Ishikawa 2020]; 0.408 mM for 2,3-Dihydroxybenzoate (pH 8.0, 37°C, mutant Y236F/S240C) [Ishikawa 2020]; 0.417 mM for 2,3-Dihydroxybenzoate (pH 8.0, 37°C, mutant Y236F/S240C/V339I/N340C) [Ishikawa 2020]
KM in Escherichia coli: 0.533 mM for salicylate (pH 8.0, 37°C, mutant Y236F/S240C/V339L/N340C) [Ishikawa 2020]
kcat in Escherichia coli: 0.45 s-1 for 2,3,4-Trihydroxybenzoate (pH 9.0, 37°C) [Rusnak 1989]; 2.5 s-1 for 2-hydroxybenzoic acid (pH 9.0, 37°C) [Rusnak 1989]; 3.15 s-1 for 2,5-dihydroxybenzoic acid (pH 9.0, 37°C) [Rusnak 1989]; 3.23 s-1 for 2,4-Dihydroxybenzoate (pH 9.0, 37°C) [Rusnak 1989]; 5.5 s-1 for 2,3-Dihydroxybenzoate (pH 9.0, 37°C) [Rusnak 1989]; 5.83 s-1 for ATP (pH 9.0, 37°C) [Rusnak 1989]; 1.67 s-1 for holo-[aryl-carrier protein EntB] (pH 7.5, 37°C) [Gehring 1997]; 0.3 s-1 for 3-hydroxybenzoate (pH 7.8, 25°C) [Sikora 2010]; 0.8 s-1 for salicylate (pH 7.8, 25°C) [Sikora 2010]; 2.8 s-1 for ATP (pH 7.8, 25°C) [Sikora 2010]; 2.8 s-1 for 2,3-Dihydroxybenzoate (pH 7.8, 25°C) [Sikora 2010]; 2.8 s-1 for [aryl-carrier protein EntB] (pH 7.8, 25°C) [Sikora 2010]; 4.4 s-1 for 4-Aminosalicylate (pH 7.8, 25°C) [Sikora 2010]; 0.016 s-1 for 2,3-Dihydroxybenzoate (pH 8.0, 37°C, mutant N340C) [Ishikawa 2020]; 0.017 s-1 for 2,3-Dihydroxybenzoate (pH 8.0, 37°C, mutant N235A) [Ishikawa 2020]; 0.025 s-1 for 2,3-Dihydroxybenzoate (pH 8.0, 37°C, mutant V339L) [Ishikawa 2020]; 0.027 s-1 for 2,3-Dihydroxybenzoate (pH 8.0, 37°C, mutant Y236F) [Ishikawa 2020]; 0.03 s-1 for 2,3-Dihydroxybenzoate (pH 8.0, 37°C, mutant V339I) [Ishikawa 2020]; 0.037 s-1 for salicylate (pH 8.0, 37°C, mutant N235A) [Ishikawa 2020]; 0.043 s-1 for 2,3-Dihydroxybenzoate (pH 8.0, 37°C, wild-type enzyme) [Ishikawa 2020]; 0.082 s-1 for 2,3-Dihydroxybenzoate (pH 8.0, 37°C, mutant Y236F/S240C) [Ishikawa 2020]; 0.092 s-1 for salicylate (pH 8.0, 37°C, mutant Y236F/S240C/N340C) [Ishikawa 2020]; 0.102 s-1 for salicylate (pH 8.0, 37°C, mutant Y236F/S240C/V339L/N340C) [Ishikawa 2020]; 0.115 s-1 for salicylate (pH 8.0, 37°C, mutant Y236F) [Ishikawa 2020]; 0.117 s-1 for salicylate (pH 8.0, 37°C, mutant Y236F/S240C/V339I/N340C) [Ishikawa 2020]; 0.13 s-1 for salicylate (pH 8.0, 37°C, mutant N340C) [Ishikawa 2020]; 0.133 s-1 for 2,3-Dihydroxybenzoate (pH 8.0, 37°C, mutant Y236F/S240C/N340C) [Ishikawa 2020]; 0.138 s-1 for salicylate (pH 8.0, 37°C, mutant Y236F/S240C) [Ishikawa 2020]; 0.147 s-1 for 2,3-Dihydroxybenzoate (pH 8.0, 37°C, mutant Y236F/S240C/V339I/N340C) [Ishikawa 2020]; 0.148 s-1 for salicylate (pH 8.0, 37°C, mutant V339I) [Ishikawa 2020]; 0.155 s-1 for salicylate (pH 8.0, 37°C, mutant V339L) [Ishikawa 2020]; 0.167 s-1 for 2,3-Dihydroxybenzoate (pH 8.0, 37°C, mutant S240C) [Ishikawa 2020]; 0.183 s-1 for salicylate (pH 8.0, 37°C, wild-type enzyme) [Ishikawa 2020]; 0.2 s-1 for salicylate (pH 8.0, 37°C, mutant S240C) [Ishikawa 2020]
kcat in Escherichia coli: 0.008 s-1 for salicylate (acceptor aryl-carrier protein domain of SrfB1, pH 7.5, 37°C) [Ehmann 2000]; 2.15 s-1 for salicylate (acceptor aryl-carrier protein domain of EntB, pH 7.5, 37°C) [Ehmann 2000]
kcat/KM in Escherichia coli: 4167 mM-1 s-1 for holo-[aryl-carrier protein EntB] (pH 7.5, 37°C) [Gehring 1997]; 4.6 mM-1 s-1 for 3-hydroxybenzoate (pH 7.8, 25°C) [Sikora 2010]; 11 mM-1 s-1 for salicylate (pH 7.8, 25°C) [Sikora 2010]; 15 mM-1 s-1 for 4-Aminosalicylate (pH 7.8, 25°C) [Sikora 2010]; 390 mM-1 s-1 for ATP (pH 7.8, 25°C) [Sikora 2010]; 880 mM-1 s-1 for 2,3-Dihydroxybenzoate (pH 7.8, 25°C) [Sikora 2010]; 980 mM-1 s-1 for [aryl-carrier protein EntB] (pH 7.8, 25°C) [Sikora 2010]; 0.191 mM-1 s-1 for salicylate (pH 8.0, 37°C, mutant Y236F/S240C/V339L/N340C) [Ishikawa 2020]; 0.201 mM-1 s-1 for 2,3-Dihydroxybenzoate (pH 8.0, 37°C, mutant Y236F/S240C) [Ishikawa 2020]; 0.353 mM-1 s-1 for 2,3-Dihydroxybenzoate (pH 8.0, 37°C, mutant Y236F/S240C/V339I/N340C) [Ishikawa 2020]; 0.42 mM-1 s-1 for 2,3-Dihydroxybenzoate (pH 8.0, 37°C, mutant Y236F/S240C/N340C) [Ishikawa 2020]; 0.459 mM-1 s-1 for 2,3-Dihydroxybenzoate (pH 8.0, 37°C, mutant S240C) [Ishikawa 2020]; 0.463 mM-1 s-1 for salicylate (pH 8.0, 37°C, mutant N235A) [Ishikawa 2020]; 2.967 mM-1 s-1 for salicylate (pH 8.0, 37°C, mutant Y236F/S240C/N340C) [Ishikawa 2020]; 3.27 mM-1 s-1 for 2,3-Dihydroxybenzoate (pH 8.0, 37°C, mutant N235A) [Ishikawa 2020]; 3.54 mM-1 s-1 for salicylate (pH 8.0, 37°C, mutant Y236F/S240C) [Ishikawa 2020]; 3.704 mM-1 s-1 for salicylate (pH 8.0, 37°C, mutant S240C) [Ishikawa 2020]; 3.8 mM-1 s-1 for 2,3-Dihydroxybenzoate (pH 8.0, 37°C, mutant Y236F) [Ishikawa 2020]; 4.875 mM-1 s-1 for salicylate (pH 8.0, 37°C, mutant Y236F/S240C/V339I/N340C) [Ishikawa 2020]; 4.92 mM-1 s-1 for 2,3-Dihydroxybenzoate (pH 8.0, 37°C, mutant V339I) [Ishikawa 2020]; 5.102 mM-1 s-1 for 2,3-Dihydroxybenzoate (pH 8.0, 37°C, mutant V339L) [Ishikawa 2020]; 5.93 mM-1 s-1 for 2,3-Dihydroxybenzoate (pH 8.0, 37°C, mutant N340C) [Ishikawa 2020]; 6.54 mM-1 s-1 for salicylate (pH 8.0, 37°C, wild-type enzyme) [Ishikawa 2020]; 14.61 mM-1 s-1 for salicylate (pH 8.0, 37°C, mutant N340C) [Ishikawa 2020]; 18.85 mM-1 s-1 for salicylate (pH 8.0, 37°C, mutant Y236F) [Ishikawa 2020]; 19.34 mM-1 s-1 for salicylate (pH 8.0, 37°C, mutant V339L) [Ishikawa 2020]; 21.5 mM-1 s-1 for 2,3-Dihydroxybenzoate (pH 8.0, 37°C, wild-type enzyme) [Ishikawa 2020]; 26.9 mM-1 s-1 for salicylate (pH 8.0, 37°C, mutant V339I) [Ishikawa 2020]
Specific activity in Escherichia coli: 8.33 µmol/min/mg (partially purified enzyme) [Rusnak 1989]
Function in Escherichia coli: physiological function (the holo-EntB ArCP domain is acylated with 2,3-dihydroxybenzoate in a reaction in which EntE catalyzes the activation of 2,3-dihydroxybenzoate by adenylation as well as the transfer of 2,3-dihydroxybenzoate to the phosphopantetheine cofactor of holo-EntB) [Gehring 1997]; metabolism (EntE proceeds via a Bi Uni Uni Bi ping-pong kinetic mechanism. During the first half-reaction (adenylation), dihydroxybenzoate binds first to the free enzyme, followed by ATP and the release of diphosphate to form the adenylate intermediate. During the second half-reaction (ligation), phosphopantetheinylated EntB binds to the enzyme followed by the release of products, AMP and arylated EntB) [Sikora 2010]; evolution (the NRPS codes of DHB- and Sal-activating A-domains are about 60% similar. The notable differences involve amino acid residues at positions 236, 240, 339, and 340. Tyr236, which is positioned near the aryl group of DHB in EntE, tends to be a Phe in Sal-activating A-domains. The hydroxyl group of active-site Ser240 of EntE engages in effective hydrogen-bonding interaction with the 3-hydroxyl moiety of the DHB substrate. Consequently, the Ser residue is highly conserved in DHB-activating A-domains (EntE, BasE, and VibE). Sequence alignment reveals that this Ser is replaced with a Cys residue in Sal-activating A-domains (YbtE, MbtA, and PchD). Val339 of DhbE is conserved in the DHB-activating A-domains EntE and BasE, but not VibE, whereas the corresponding residue is replaced with a relatively more sterically demanding Leu (MbtA and YbtE) or Ile (PchD) in Sal-activating A-domains. In addition to Ser240, which functions as the hydrogen-bonding donor, Val339 is likely to act as a key residue for the selective recognition of the DHB substrate in DHB-activating A-domains. Asn340 in the active site of DhbE is strictly conserved in the DHB-activating A-domains EntE, BasE, and VibE. By contrast, the residue corresponding to Asn340 is a Cys in the Sal-activating A-domains YbtE and PchD, but not MbtA) [Ishikawa 2020]; malfunction (substituting Val339 with a bulky Leu or Ile residue reduces the size of the active-site cavity, allowing for the selective activation of the Sal substrate in the active site) [Ishikawa 2020]; metabolism (enzyme EntE catalyzes the adenylation of DHB with ATP to form DHB-AMP. The activated DHB is transferred to the ArCP domain of EntB to generate a thioester conjugate of DHB harboring the 4'-phosphopantetheine (Ppant) functionality of the ArCP domain of EntB) [Ishikawa 2020]
Function in Escherichia coli: physiological function (enterobactin, the tris-(N-(2,3-dihydroxybenzoyl)serine) trilactone siderophore of Escherichia coli, is synthesized by a three-protein (EntE, B, F) six-module nonribosomal peptide synthetase) [Ehmann 2000]
Variants in Escherichia coli: detection of the role of active-site residues in aryl acid adenylation domains (A-domains) by gradually grafting the NRPS codes used for salicylic acid (Sal) into an archetypal aryl acid A domain, EntE, that is specific for the substrate 2,3-dihydroxybenzoic acid (DHB). Enzyme kinetics and modeling studies of the EntE variants demonstrate that the NRPS code residues at positions 236, 240, and 339 collectively regulate the substrate specificity toward DHB and Sal. The EntE variants exhibit the ability to activate the non-native aryl acids 3-hydroxybenzoic acid, 3-aminobenzoic acid, 3-fluorobenzoic acid, and 3-chlorobenzoic acid. The didomain structure of the ArCP domain of EntB and EntE is also determined using mechanism-based inhibitors containing a vinylsulfonamide functional group appended to capture the terminal thiol group of the the 4'-phosphopantetheine (Ppant) arm of the ArCP domain [Ishikawa 2020]; N235A (site-directed mutagenesis, altered substrate specificity and kinetics compared to wild-type) [Ishikawa 2020]; N340C (site-directed mutagenesis, altered substrate specificity and kinetics compared to wild-type) [Ishikawa 2020]; S240C (site-directed mutagenesis, altered substrate specificity and kinetics compared to wild-type) [Ishikawa 2020]; V339I (site-directed mutagenesis, altered substrate specificity and kinetics compared to wild-type) [Ishikawa 2020]; V339L (site-directed mutagenesis, altered substrate specificity and kinetics compared to wild-type) [Ishikawa 2020]; Y236F (site-directed mutagenesis, altered substrate specificity and kinetics compared to wild-type) [Ishikawa 2020]; Y236F/S240C (site-directed mutagenesis, altered substrate specificity and kinetics compared to wild-type) [Ishikawa 2020]; Y236F/S240C/N340C (site-directed mutagenesis, altered substrate specificity and kinetics compared to wild-type) [Ishikawa 2020]; Y236F/S240C/V339I/N340C (site-directed mutagenesis, altered substrate specificity and kinetics compared to wild-type) [Ishikawa 2020]; Y236F/S240C/V339L/N340C (site-directed mutagenesis, altered substrate specificity and kinetics compared to wild-type) [Ishikawa 2020]; Y236F/S240C/V339L/N340C (site-directed mutagenesis, altered substrate specificity and kinetics compared to wild-type, very poor activityy with 2,3-dihydroxybenzoate) [Ishikawa 2020]
Subunits in Escherichia coli: dimer (2 * 59000, SDS-PAGE) [Rusnak 1989]; x * 59299, DNA sequence determination [Staab 1989]
Molecular weight in Escherichia coli: 59000 Da (2 * 59000, SDS-PAGE) [Rusnak 1989]; 115000 Da (gel filtration) [Rusnak 1989]; 59299 Da (x * 59299, DNA sequence determination) [Staab 1989]
pH optimum in Escherichia coli: 7.5-8 (assay at) [Ishikawa 2020]
Temperature optimum in Escherichia coli: 37 °C (assay at) [Rusnak 1989, Ishikawa 2020]
Stability in Escherichia coli: glycerol, 50%, stabilizes dilute enzyme solutions [Rusnak 1989]
Storage in Escherichia coli: -70°C to 2°C, 25 mM Tris-HCl buffer, pH 8.0, 5 mM DTT, 10 mM MgCl2, 50% glycerol, stable for several months [Rusnak 1989]
Crystal structure in Escherichia coli: construction of a model for DHB binding to EntE (PDB ID 3RG2) through superposition of the DHB-DhbE complex structure (PDB entry 1MD9) [Ishikawa 2020]
Cloning in Escherichia coli: overexpression in Escherichia coli JM105 [Rusnak 1989]; structural gene entE subcloned into multi-copy plasmid pKK223-3 under control of tac-promoter, DNA sequence determination [Rusnak 1989]; gene entE, recobinant expression of wild-type and mutant enzymes in Escherichia coli strain BL21(DE3) [Ishikawa 2020]
Purification in Escherichia coli: 4.8fold [Rusnak 1989]
Names used in Escherichia coli: EntE [Callahan 2006, Ishikawa 2020]; Enterobactin biosynthesis enzyme [Callahan 2006]; DHB-activating A-domain [Ishikawa 2020]; EntE (DHB-specific) [Ishikawa 2020]

Protein in Vibrio cholerae: vibE (Q9FDB2) [Keating 2000]
Substrates and products in Vibrio cholerae: ATP + 2,3-dihydroxybenzoate + [aryl-carrier protein EntB] -> AMP + diphosphate + 2,3-dihydroxybenzoyl-[aryl-carrier protein EntB] [Keating 2000]; ATP + salicylate + holo-[aryl-carrier protein EntB] -> AMP + diphosphate + salicyl-[aryl-carrier protein EntB] [Keating 2000]
KM in Vibrio cholerae: 0.00046 mM for 2,3-Dihydroxybenzoate (pH 7.5, 30°C) [Keating 2000]; 0.016 mM for salicylate (pH 7.5, 30°C) [Keating 2000]
kcat in Vibrio cholerae: 0.49 s-1 for salicylate (pH 7.5, 30°C) [Keating 2000]; 2.3 s-1 for 2,3-Dihydroxybenzoate (pH 7.5, 30°C) [Keating 2000]
kcat/KM in Vibrio cholerae: 30 mM-1 s-1 for salicylate (pH 7.5, 30°C) [Keating 2000]; 5000 mM-1 s-1 for 2,3-Dihydroxybenzoate (pH 7.5, 30°C) [Keating 2000]
Function in Vibrio cholerae: physiological function (during biosynthesis of Vibrio cholerae siderophore vibriobactin, VibE activates 2,3-dihydroxybenzoate as the acyl adenylate and then transfers it to the free thiol of the phosphopantetheine arm of VibB's aryl carrier domain) [Keating 2000]
Cloning in Vibrio cholerae: expression in Escherichia coli [Keating 2000]
Names used in Vibrio cholerae: 2,3-dihydroxybenzoate-AMP ligase [Keating 2000]; vibE [Keating 2000]

Protein in Vibrio anguillarum: serotype 01, strain MVM425 [Liu 2004]
Natural substrates and products in Vibrio anguillarum: ATP + 2,3-dihydroxybenzoate -> diphosphate + (2,3-dihydroxybenzoyl)adenylate (involved in the biosynthesis of anguibactin) [Liu 2004]
Substrates and products in Vibrio anguillarum: ATP + 2,3-dihydroxybenzoate -> diphosphate + (2,3-dihydroxybenzoyl)adenylate [Liu 2004]
Subunits in Vibrio anguillarum: x * 60900, calculated from the deduced amino acid sequence [Liu 2004]
Molecular weight in Vibrio anguillarum: 60900 Da (x * 60900, calculated from the deduced amino acid sequence) [Liu 2004]
Cloning in Vibrio anguillarum: expressed as His-tag fusion protein in Escherichia coli origami(DE3), complementation of an enzyme deficient Escherichia coli strain [Liu 2004]
Purification in Vibrio anguillarum: recombinant protein using His-tag with poor purification results, purification by conventional purification methods [Liu 2004]

References:
[Rusnak 1989] Rusnak, F.; Faraci, W.S.; Walsh, C.T. Subcloning, expression, and purification of the enterobactin biosynthetic enzyme 2,3-dihydroxybenzoate-AMP ligase: demonstration of enzyme-bound (2,3-dihydroxybenzoyl)adenylate product (1989), Biochemistry, 28, 6827-6835.
[Staab 1989] Staab, J.F.; Elkins, M.F.; Earhart, C.F. Nucleotide sequence of the Escherichia coli entE gene (1989), FEMS Microbiol. Lett., 59, 15-20.
[Liu 2004] Liu, Q.; Ma, Y.; Wu, H.; Shao, M.; Liu, H.; Zhang, Y. Cloning, identification and expression of an entE homologue angE from Vibrio anguillarum serotype 01 (2004), Arch. Microbiol., 181, 287-293.
[Callahan 2006] Callahan, B.P.; Lomino, J.V.; Wolfenden, R. Nanomolar inhibition of the enterobactin biosynthesis enzyme, EntE: synthesis, substituent effects, and additivity (2006), Bioorg. Med. Chem. Lett., 16, 3802-3805.
[Gehring 1997] Gehring, A.M.; Bradley, K.A.; Walsh, C.T. Enterobactin biosynthesis in Escherichia coli isochorismate lyase (EntB) is a bifunctional enzyme that is phosphopantetheinylated by EntD and then acylated by EntE using ATP and 2,3-dihydroxybenzoate (1997), Biochemistry, 36, 8495-8503 .
[Keating 2000] Keating, T.; Marshall, C.; Walsh, C. Vibriobactin biosynthesis in Vibrio cholerae VibH is an amide synthase homologous to nonribosomal peptide synthetase condensation domains (2000), Biochemistry, 39, 15513-15521 .
[Sikora 2010] Sikora, A.; Wilson, D.; Aldrich, C.; Blanchard, J. Kinetic and inhibition studies of dihydroxybenzoate-AMP ligase from Escherichia coli (2010), Biochemistry, 49, 3648-3657 .
[Ishikawa 2020] Ishikawa, F.; Nohara, M.; Nakamura, S.; Nakanishi, I.; Tanabe, G. Precise probing of residue roles by NRPS code swapping mutation, enzymatic characterization, modeling, and substrate promiscuity of aryl acid adenylation domains (2020), Biochemistry, 59, 351-363 .
[Ehmann 2000] Ehmann, D.; Shaw-Reid, C.; Losey, H.; Walsh, C. The EntF and EntE adenylation domains of Escherichia coli enterobactin synthetase Sequestration and selectivity in acyl-AMP transfers to thiolation domain cosubstrates (2000), Proc. Natl. Acad. Sci. USA, 97, 2509-2514 .